Organism: Fervidobacterium nodosum (strain ATCC 35602 / DSM 5306 / Rt17-B1)

Sub-pathway: S-adenosyl-L-methionine from L-methionine
Step 1 of 1: S-adenosylmethionine synthase, gene metK (Fnod_0125), UniProt A7HJA9, EC 2.5.1.6
  L-methionine + ATP + H2O = S-adenosyl-L-methionine + phosphate + diphosphate [RHEA:21080]
  Cofactors: Mg(2+), K(+)
  Location: Cytoplasm
  Function: Catalyzes the formation of S-adenosylmethionine (AdoMet) from methionine and ATP. The overall synthetic reaction is composed of two sequential steps, AdoMet formation and the subsequent tripolyphosphate hydrolysis which occurs prior to release of AdoMet from the enzyme.
  Evidence for the pathway: by sequence model

Pathway: S-adenosyl-L-methionine biosynthesis (amino-acid biosynthesis) in Fervidobacterium nodosum (strain ATCC 35602 / DSM 5306 / Rt17-B1).
